Pathway figure: Upregulation of lactate dehydrogenase a by 14-3-3ζ leads to increased glycolysis critical for breast cancer initiation and progression
Paper: Upregulation of lactate dehydrogenase a by 14-3-3ζ leads to increased glycolysis critical for breast cancer initiation and progression. Chia-Chi Chang, et al. Oncotarget. 2016 Jun 7;7(23):35270-35283. PMC5085227, Figure 7
Candidate Homo sapiens genes, from OCR of the figure and alias matching: CREM, CREB3L4, CREB3L2, LDHA, CREB3L3, ATF1, MYC, ATF2, CREB1, CREB3, CREB3L1, MAPK1, MAP2K1, MAP2K2, CREB5, EIF2AK3, MAPK3

Caption: Schema showing that 14-3-3ζ overexpression activates the MEK/ERK/CREB pathway and transcriptionally upregulates LDHA which contributes to increasing glycolysis and promotes cancer initiation and growth. Dotted arrow points out that other transcription factors including Myc can regulate LDHA gene expression [], reprogram cancer metabolism and contribute to cancer pathogenesis as well. 14-3-3ζ-mediated LDHA upregulation shows the novel functional role of 14-3-3ζ in mediating metabolic dysregulation in cancer.
